# SRB4 regulon

Organism: Saccharomyces cerevisiae S288C
Source: Gene Ontology annotations (SGD)

Activated targets (1):
- RPB3 (S000001283), DNA-directed RNA polymerase II core subunit RPB3: target of transcription coactivator activity, physical interaction, PMID 21415355

Targets with no stated sign (4):
- SSA4 (S000000905), Hsp70 family chaperone SSA4: target of RNA polymerase II core promoter sequence-specific DNA binding, direct assay, during or as part of cellular response to heat, PMID 23447536
- ZPR1 (S000003443), zinc finger-containing protein ZPR1: target of RNA polymerase II core promoter sequence-specific DNA binding, direct assay, during or as part of cellular response to heat, PMID 23447536
- HSP104 (S000003949), chaperone ATPase HSP104: target of RNA polymerase II core promoter sequence-specific DNA binding, direct assay, during or as part of cellular response to heat, PMID 23447536
- HSP82 (S000006161), Hsp90 family chaperone HSP82: target of RNA polymerase II core promoter sequence-specific DNA binding, direct assay, during or as part of cellular response to heat, PMID 23447536

Regulator gene: S000000824, Srb4p
